Drug: Oritavancin diphosphate (USAN)
KEGG drug D05271
Also called: Kimyrsa (TN); Orbactiv (TN)

Properties
* Formula: C86H97Cl3N10O26. 2H3PO4
* Exact mass: 1986.5179
* Mol weight: 1989.08

Efficacy
* Antibacterial, Cell wall biosynthesis inhibitor

Targets
* peptidoglycan (D-Ala-D-Ala)

Pathways of the targets
* Peptidoglycan biosynthesis (ko00550)

Class
* Antibacterial
* DG01580  Glycopeptide antibiotic

Classification
* Anatomical Therapeutic Chemical (ATC) classification > J ANTIINFECTIVES FOR SYSTEMIC USE > J01 ANTIBACTERIALS FOR SYSTEMIC USE > J01X OTHER ANTIBACTERIALS > J01XA Glycopeptide antibacterials > J01XA05 Oritavancin
* USP drug classification > Antibacterials > Antibacterials, Other > Oritavancin
* Drug groups > Antibacterial > DG01580  Glycopeptide antibiotic > DG00632  Oritavancin
* Drug classes > Antibacterial > DG01580  Glycopeptide antibiotic
* Antimicrobials > Antibacterials > Cell wall biosynthesis inhibitor, other > Glycopeptide
* New drug approvals in the USA [br08319.html] > New molecular entities and new therapeutic biological products
* New drug approvals in Europe [br08329.html] > European public assessment reports (EPAR) authorised medicine
* New drug approvals in the USA, Europe and Japan [br08328.html] > Approval dates by FDA, EMA and PMDA

Comment
* ATC code: J01XA05
* Chemical structure group: DG00632
* Product (DG00632): D05271<US>

Cross-references
* CAS: 192564-14-0
* PubChem: 47206980
* LigandBox: D05271
